Regulator: CUDC-907
Type: chemical
Organism: Homo sapiens
Identifier: CID:54575456

Targets:
CUDC-907 (chemical) down-regulates HDAC1 by chemical inhibition. Other
CUDC-907 (chemical) down-regulates HDAC10 by chemical inhibition. Other
CUDC-907 (chemical) down-regulates HDAC3 by chemical inhibition. Other
CUDC-907 (chemical) down-regulates PI3K (complex) by chemical inhibition. Other
CUDC-907 (chemical) down-regulates PIK3CA by chemical inhibition. Other